Serine/threonine-protein kinase N3 (gene PKN3, UniProt Q6P5Z2, HMDBP09509, locus 9q34.11); also called Protein kinase PKN-beta, Protein-kinase C-related kinase 3

Organism: Homo sapiens
Type: enzyme
EC: 2.7.11.13
Location: Nucleus; Cytoplasm; perinuclear region
General function: Involved in protein serine/threonine kinase activity
Specific function: Contributes to invasiveness in malignant prostate cancer
Domains: Pkinase (PF00069), Pkinase_C (PF00433), HR1 (PF02185)

Associated metabolites:
Adenosine triphosphate; ADP

Gene Ontology:
Component: intracellular; cell part
Function: catalytic activity; protein serine/threonine kinase activity; protein kinase activity; atp binding; adenyl nucleotide binding; binding; transferase activity; transferase activity, transferring phosphorus-containing groups; kinase activity; nucleoside binding; purine nucleoside binding; adenyl ribonucleotide binding
Process: cellular metabolic process; regulation of biological process; regulation of cellular process; signal transduction; phosphorus metabolic process; phosphate metabolic process; biological regulation; phosphorylation; protein amino acid phosphorylation; metabolic process

References:
PMID 15489334, PMID 18669648, PMID 18691976, PMID 19369195, PMID 15164053, PMID 17344846, PMID 17192257, PMID 10441506, PMID 15282551